RBMY1B (Homo sapiens): relations recorded in Comparative Toxicogenomics Database

RBMY1B is affected by aflatoxin B1 [PMID 27153756].